SPT16 (SGD:S000003175)
GO-CAM causal activity model. Organism: Saccharomyces cerevisiae S288C.

Annotated activities:
- SPT16 acts in DNA-templated DNA replication [physical interaction: PMID 9199353]
- SPT16 acts in regulation of sister chromatid cohesion [direct assay: PMID 31582854]
- SPT16 acts in transcription initiation-coupled chromatin remodeling [mutant phenotype: PMID 40405832]
- SPT16 acts in positive regulation of RNA polymerase II transcription preinitiation complex assembly [direct assay: PMID 15987999]
- SPT16 acts in chromatin organization [direct assay: PMID 19683499]
- SPT16 acts in nucleosome assembly [direct assay: PMID 15082784]
- SPT16 acts in positive regulation of transcription initiation by RNA polymerase II [genetic interaction: PMID 15987999]
- SPT16 has protein binding; input MOT1 [physical interaction: PMID 27226635]
Other statements:
- SPT16 (contributes to chromatin binding) [direct assay: PMID 10413469]
- SPT16 (contributes to histone binding) [direct assay: PMID 18089575]
- SPT16 (contributes to nucleosome binding) [direct assay: PMID 11432837]
- SPT16 (located in chromatin) [direct assay: PMID 10413469]
- SPT16 (part of FACT complex) [physical interaction: PMID 11432837]